Organism: Homo sapiens

Regulation collected from pathway and interaction resources:
1. CHEK1 (Serine/threonine-protein kinase Chk1) activates [this gene product] [PhosphoSite, REACH, SIGNOR, dbPTM, iPTMnet; PMID 19734889, 22655267, 20090422]
2. NEK2 (Serine/threonine-protein kinase Nek2) activates [this gene product] [HPRD, IntAct, PhosphoPoint, SIGNOR, SPIKE, Wang; PMID 15161910, 17145710]
3. AR (Androgen receptor) regulates transcription of [this gene product] [HTRIdb; PMID 20610535]
4. E2F6 (Transcription factor E2F6) induces transcription of [this gene product] [HTRI, HTRIdb, DoRothEA confidence D; PMID 12909625]
5. HIF1A (Hypoxia-inducible factor 1-alpha) regulates transcription of [this gene product] [HTRIdb; PMID 19828020]
6. Phosphorylation at Ser273 by CHEK1 [PhosphoSite, REACH, SIGNOR, dbPTM; PMID 19734889, 22655267, 20090422]

Intercellular roles and location: intracellular, receptor

Target: NEK11
Identifier: Q8NG66
Protein name: Serine/threonine-protein kinase Nek11